EC 2.3.1.169: CO-methylating acetyl-CoA synthase (BRENDA) (part 2 of 3)
Reaction: acetyl-CoA + a [Co(I) corrinoid Fe-S protein] = CO + CoA + a [methyl-Co(III) corrinoid Fe-S protein]

Protein in Carboxydothermus hydrogenoformans: studied in [Svetlitchnyi 2004, Grahame 2011]; gene acsB [Gencic 2010]; P83789 [Chmielowska 2013]
Reaction and mechanism in Carboxydothermus hydrogenoformans: acetyl-CoA + a [Co(I) corrinoid Fe-S protein] = CO + CoA + a [methyl-Co(III) corrinoid Fe-S protein] (chemical steps and conformational changes in the mechanism of acetyl-CoA synthase, overview) [Gencic 2010]
Natural substrates and products in Carboxydothermus hydrogenoformans: acetyl-CoA + corrinoid protein <=> CoA + CO + methylcorrinoid protein [Gencic 2010, Grahame 2011]
Substrates and products in Carboxydothermus hydrogenoformans: the enzyme catalyzes the exchange of 14C from the carboxyl group of acetyl-CoA with 12C from CO [Svetlitchnyi 2004]; an Fe/S-containing active site metal center, the A cluster, catalyzes acetyl CC bond formation/breakdown. Carbonyl group exchange of acetyl-CoA with CO is a hallmark of CODH/ACS, coupling analysis of the recombinant A cluster protein of acetyl-CoA synthase of Carboxydothermus hydrogenoformans, ACSCh, and truncated ACSCh lacking its 317-amino acid N-terminal domain, overview [Gencic 2010]; in assays of bacterial ACS, methylated corrinoid iron-sulfur protein is generally used as the source of methyl groups for acetyl-CoA synthesis [Grahame 2011]
Metals and ions in Carboxydothermus hydrogenoformans: Cu (the Ni in cluster A can be replaced by Cu yielding an inactive form of the acetyl-CoA synthase) [Svetlitchnyi 2004]; Ni (the functional cluster A of ACSCh contains a Ni-Ni-[4Fe-4S] site, in which the position proximal and distal to the cubane are occupied by Ni ions) [Svetlitchnyi 2004]; Zn (the Ni in cluster A can be replaced by Zn yielding an inactive form of the acetyl-CoA synthase) [Svetlitchnyi 2004]; Fe2+ (Fe/S-containing active site metal center, the A cluster) [Gencic 2010]; Co3+ (part of the methylcorrinoid protein) [Grahame 2011]; Ti3+ NTAis utilized in the CO exchange assay [Grahame 2011]; Ni2+ (required as reductant of the methylcorrinoid protein) [Grahame 2011]; Nickel (enzyme contains two-center zerovalent nickel complexes. The proximal nickel atom Ni easily assumes planar, tetrahedral, and intermediate type coordination) [Chmielowska 2013]
KM in Carboxydothermus hydrogenoformans: 0.28 mM for acetyl-CoA (exchange activity: C14 from the carboxyl group of acetyl-CoA with C12 from CO) [Svetlitchnyi 2004]; kinetics of recombinant ACSCh732 and ACSChDELTAN for acetyl-CoA synthase activity, acetyltransferase activity, and acetyl-CoA/CO exchange activity, overview [Gencic 2010]; 0.066 mM for methylcorrinoid protein (pH 7.2, 25°C, recombinant ACSChDELTAN) [Gencic 2010]; 0.36 mM for CO (pH 7.2, 25°C, recombinant ACSChDELTAN) [Gencic 2010]; 0.46 mM for methylcorrinoid protein (pH 7.2, 25°C, recombinant ACSCh732) [Gencic 2010]; kinetics, overview [Grahame 2011]
kcat in Carboxydothermus hydrogenoformans: 0.00012 s-1 for acetyl-CoA (pH 7.2, 25°C, recombinant ACSChDELTAN, acetyl-CoA/CO exchange activity) [Gencic 2010]; 0.142 s-1 for acetyl-CoA (pH 7.2, 25°C, recombinant ACSCh732, acetyl-CoA/CO exchange activity) [Gencic 2010]
Function in Carboxydothermus hydrogenoformans: evolution (comparison of bifunctional CO dehydrogenase/acetyl-CoA synthase enzyme from anaerobic bacteria and of the acetyl-CoA decarbonylase/synthase (ACDS) multienzyme complex from Archaea, and of the role of the ACS N-terminal domain in promoting acetyl C-C bond fragmentation at the A cluster, overview) [Gencic 2010]; malfunction (in the ACSChDLETAN truncation mutant, the Km value is decreased to about one-seventh of its value in the full-length protein, and the Vmax value is increased by a factor of around 4.4. Overall, the Vmax/Km ratio increases by around 30fold, indicating an apparent unmasking of the intrinsic catalytic efficiency for overall synthesis of acetyl-CoA. Changes in the kinetics of acetyl-CoA synthesis are possibly due to differences in CO accessibility to the A cluster in different forms of the enzyme) [Gencic 2010]; physiological function (direct synthesis and cleavage of acetyl-CoA are carried out by the bifunctional CO dehydrogenase/acetyl-CoA synthase enzyme in anaerobic bacteria) [Gencic 2010]; physiological function (CODH/ACS is the only protein required to catalyze exchange of the carbonyl group of acetyl-CoA with free CO. CODH/ACS acts on both the acetyl C-C and C-S bonds in acetyl-CoA, and it identified CODH/ACS as the condensing enzyme that catalyzes the final steps in acetyl-CoA synthesis in acetogenic bacteria) [Grahame 2011]
Localisation in Carboxydothermus hydrogenoformans: cytoplasm [Svetlitchnyi 2004]
Subunits in Carboxydothermus hydrogenoformans: monomer (1 * 82900, the enzyme exists as a monomer as well as in a 1:1 molar complex with the 73300 Da CO dehydrogenase III, SDS-PAGE) [Svetlitchnyi 2004]
Molecular weight in Carboxydothermus hydrogenoformans: 81700 Da (gel filtration) [Svetlitchnyi 2004]; 82900 Da (1 * 82900, the enzyme exists as a monomer as well as in a 1:1 molar complex with the 73300 Da CO dehydrogenase III, SDS-PAGE) [Svetlitchnyi 2004]
pH optimum in Carboxydothermus hydrogenoformans: 6 (exchange activity: C14 from the carboxyl group of acetyl-CoA with C12 from CO) [Svetlitchnyi 2004]; 6.7 (acetyltransferase assay at) [Gencic 2010]; 7.2 (acetyl-CoA synthase assay at) [Gencic 2010]; 6.5 (CO exchange assay at) [Grahame 2011]; 7.2 (acetyl-CoA synthesis assay at) [Grahame 2011]
Temperature optimum in Carboxydothermus hydrogenoformans: 70 °C (exchange activity: C14 from the carboxyl group of acetyl-CoA with C12 from CO) [Svetlitchnyi 2004]; 25 °C (assay at) [Gencic 2010]; 25 °C (acetyl-CoA synthesis and CO exchange assay at) [Grahame 2011]
Crystal structure in Carboxydothermus hydrogenoformans: density functional theory and polarized continuum model study. The optimized geometries show a large structural variability of the A-cluster depending on the oxidation state and the ligand attached to the proximal nickel atom. The calculated pKa values and redox potentials are in favor of the two-electron reduction mechanism coupled to a proton transfer [Chmielowska 2013]
Cloning in Carboxydothermus hydrogenoformans: gene ascB, expression of full-length protein, designated ACSCh732 amino acids, and as a form lacking the 317-amino acid N-terminal domain, designated ACSChDELTAN, 415 amino acids, in Escherichia coli strain NM522 [Gencic 2010]
Purification in Carboxydothermus hydrogenoformans: recombinant ACSCh732 and ACSChDELTAN from Escherichia coli strain NM522 by anion exchange and hydroxyapatite chromatography, followed by another and different step of anion exchange chromatography and by hydrophobic interaction chromatography to 94-95% purity forACSCh and around 98% purity for ACSChDELTAN [Gencic 2010]
Names used in Carboxydothermus hydrogenoformans: ACS/CODH [Svetlitchnyi 2004]; CO dehydrogenase/acetyl-CoA synthase [Gencic 2010]; CODH/ACS [Gencic 2010, Grahame 2011]; ACSCh [Grahame 2011]

Protein in Methanosarcina thermophila: studied in [Jablonski 1993, Gencic 2010]; cdhC1 (P72021) (TM1) [Murakami 2000]
Reaction and mechanism in Methanosarcina thermophila: acetyl-CoA + a [Co(I) corrinoid Fe-S protein] = CO + CoA + a [methyl-Co(III) corrinoid Fe-S protein] (the multienzyme complex contains at least two protein components: a CO-oxidizing Ni/Fe-S component and a Co/Fe-S component) [Jablonski 1993]; acetyl-CoA + a [Co(I) corrinoid Fe-S protein] = CO + CoA + a [methyl-Co(III) corrinoid Fe-S protein] (chemical steps and conformational changes in the mechanism of acetyl-CoA synthase, overview) [Gencic 2010]
Natural substrates and products in Methanosarcina thermophila: acetyl-CoA + corrinoid protein <=> CoA + CO + methylcorrinoid protein [Gencic 2010]
Substrates and products in Methanosarcina thermophila: CH3I + CO + HS-CoA -> CH3-CO-S-CoA + HI (the multienzyme complex catalyses the acetyl-CoA synthesis from CH3I, CO and CoA as well as to cleave acetyl-CoA into its methyl, carbonyl, and CoA components as the first step in the catabolism of acetyl-CoA to methane and CO2) [Jablonski 1993]; CH3-CO-S-CoA + H+ + tetrahydromethanopterin -> CH3-tetrahydromethanopterin + CO + HS-CoA [Murakami 2000]; CO + H2O <=> CO2 + H+ + electron (the multienzyme complex catalyses the reversible oxidation of CO to CO2) [Murakami 2000]; the multienzyme complex catalyses the exchange between free CO and carbonyl group of acetyl-CoA, and the exchange between CoA and the CoA moiety of acetyl-CoA [Murakami 2000]; an nickel-containing active site metal center, the A cluster, catalyzes acetyl C-C bond formation/breakdown. Carbonyl group exchange of acetyl-CoA with CO is weakly active in ACDS, and exchange with CO2 is up to 350 times faster, indicating tight coupling of CO release at the A cluster to CO oxidation to CO2 at the C cluster in CO dehydrogenase, coupling analysis of the recombinant A cluster protein of ACDS. Direct role of the ACS N-terminal domain in promoting acetyl C-C bond fragmentation. Protein conformational changes, related to open/closed states have direct effects on the coordination geometry and stability of the A cluster Ni2+-acetyl intermediate, controlling Ni2-acetyl fragmentation and Ni2(CO)(CH3) condensation. Involvement of subunit-subunit interactions in ACDS, versus interdomain contacts in ACS, ensures that CO is not released from the ACDS beta-subunit in the absence of appropriate interactions with the alpha2epsilon2 CO dehydrogenase component, ACDS complex partial reactions in the overall synthesis and cleavage of acetyl-CoA, overview [Gencic 2010]
Metals and ions in Methanosarcina thermophila: CO (a cobalt-containing Co/Fe-S component of multienzyme complex serves as a methyl carrier in the pathway of methane synthesis from acetate) [Jablonski 1993]; Fe (corrinoid/iron-sulfur protein required) [Jablonski 1993, Murakami 2000]; Fe (the multienzyme complex contains at least two protein components: a CO-oxidizing Ni/Fe-S component and a cobalt-containing Co/Fe-S component) [Jablonski 1993]; Ni (the multienzyme complex contains at least two protein components: a CO-oxidizing Ni/Fe-S component and a cobalt-containing Co/Fe-S component) [Jablonski 1993]; Fe (a Ni/Fe-S cluster of multienzyme CO dehydrogenase/acetyl-CoA synthase complex is the active site of acetyl-CoA cleavage and synthesis) [Murakami 2000]; Ni (a Ni/Fe-S cluster of multienzyme CO dehydrogenase/acetyl-CoA synthase complex is the active site of acetyl-CoA cleavage and synthesis) [Murakami 2000]; Fe2+ (a [Fe4S4] cluster) [Gencic 2010]; Ni2+ (nickel-containing active site metal center, the A cluster, a binuclear Ni-Ni center bridged by a cysteine thiolate to an [Fe4S4] cluster. Ni2+-CO equatorial coordination environment in closed buried hydrophobic and open solvent-exposed states) [Gencic 2010]
KM in Methanosarcina thermophila: kinetics of recombinant ACSD beta for acetyl-CoA synthase activity, acetyltransferase activity, and acetyl-CoA/CO exchange activity, overview [Gencic 2010]; 0.087 mM for CO (pH 7.2, 25°C, recombinant ACSD beta) [Gencic 2010]; 0.53 mM for methylcorrinoid protein (pH 7.2, 25°C, recombinant ACSD beta) [Gencic 2010]
kcat in Methanosarcina thermophila: 0.0002 s-1 for acetyl-CoA (pH 7.2, 25°C, recombinant ACSD beta, acetyl-CoA/CO exchange activity) [Gencic 2010]
Function in Methanosarcina thermophila: evolution (comparison of bifunctional CO dehydrogenase/acetyl-CoA synthase enzyme from anaerobic bacteria and of the acetyl-CoA decarbonylase/synthase (ACDS) multienzyme complex from Archaea, and of the role of the ACS N-terminal domain in promoting acetyl C-C bond fragmentation at the A cluster, overview) [Gencic 2010]; open and closed conformations of ACS, overview [Gencic 2010]; physiological function (direct synthesis and cleavage of acetyl-CoA are carried out by the acetyl-CoA decarbonylase/synthase, ACDS, multienzyme complex in Archaea) [Gencic 2010]
Subunits in Methanosarcina thermophila: alpha,beta,gamma,delta,epsilon, the enzyme complex is part of a five-subunit complex, the alpha and epsilon subunits are required for CO oxidation, the gamma end delta subunits constitute a corrinoid/iron-sulfur protein, the beta subunit harbors the Ni/Fe-S cluster, that is the active site of acetyl-CoA cleavage/synthesis, the interaction between the alpha,epsilon dimer and the beta subunit is necessary for breaking and forming the C-C bond of acetyl-CoA, SDS-PAGE [Murakami 2000]; open and closed conformations of ACS, overview [Gencic 2010]
pH optimum in Methanosarcina thermophila: 6.7-7.2 (assay at) [Gencic 2010]
Temperature optimum in Methanosarcina thermophila: 25 °C (assay at) [Gencic 2010]
Cloning in Methanosarcina thermophila: expression of ACSD beta in Escherichia coli strain NM522 [Gencic 2010]
Purification in Methanosarcina thermophila: recombinant ACSD beta from Escherichia coli strain NM522 by anion exchange chromatography, followed by hydrophobic interaction chromatography and another and different step of ion exchange of anion exchange chromatography to around 98% purity for ACDS beta [Gencic 2010]
Names used in Methanosarcina thermophila: ACDS multienzyme complex [Gencic 2010]; acetyl-CoA decarbonylase/synthase multienzyme complex [Gencic 2010]

Protein in Methanosarcina barkeri: studied in [Grahame 1993, Grahame 1991, Seravalli 2001]
Reaction and mechanism in Methanosarcina barkeri: acetyl-CoA + a [Co(I) corrinoid Fe-S protein] = CO + CoA + a [methyl-Co(III) corrinoid Fe-S protein] (pathway) [Grahame 1993]; acetyl-CoA + a [Co(I) corrinoid Fe-S protein] = CO + CoA + a [methyl-Co(III) corrinoid Fe-S protein] (the corronoid protein functions as methyl group carrier during acetyl-CoA synthesis and decomposition) [Grahame 1993]; acetyl-CoA + a [Co(I) corrinoid Fe-S protein] = CO + CoA + a [methyl-Co(III) corrinoid Fe-S protein] (The transfer of Co bound methyl group from methylated corrinoid/iron-sulfur protein to acetyl-CoA synthase is an SN2 attack of a nucleophilic center of enzyme, presumably Ni4, on the methyl-Co(III) stat of the corrinoid/iron-sulfur protein, generating Co(I) and methylating acetyl-CoA synthase.) [Seravalli 2001]
Natural substrates and products in Methanosarcina barkeri: the bifuctional enzyme CO dehydrogenase/acetyl-CoA synthase is central to the Wood-Ljungdahl pathway of autotrophic CO2 fixation [Seravalli 2001]
Substrates and products in Methanosarcina barkeri: CH3-CO-S-CoA + tetrahydrosarcinapterin + H2O -> CH3-tetrahydrosarcinapterin + CO2 + H+ + electron (the carbon monoxide dehydrogenase-corrinoid enzyme complex catalyzes the cleavage of acetyl-CoA, tetrahydrosarcinapterin functions as the methyl group acceptor, the major products of reaction are methyltetrahydrosarcinapterin and CO2, free CoA is identified as an additional product) [Grahame 1993, Grahame 1991]; CH3-tetrahydrosarcinapterin + CO + HS-CoA -> CH3-CO-S-CoA + tetrahydrosarcinapterin [Grahame 1993]; CO + H2O <=> CO2 + H+ + electron [Grahame 1993]; CO + methyl-X + HS-CoA -> CH3-CO-S-CoA + HX [Grahame 1993]; CO + methyl-X + HS-CoA -> CH3-CO-S-CoA + HX (acetyl-CoA synthase catalyses acetyl-CoA synthesis, an intermediate step is the transfer of the cobalt-bound methyl group from methylated corrinoid/iron-sulfur protein to the acetyl-CoA synthase) [Seravalli 2001]; CO2 + H+ + electron -> CO + H2O (CO dehydrogenase catalyses the two-electron reduction of CO2 to CO) [Seravalli 2001]; methylcobinamide, methylcobalamin, and CH3-(Me3-benzimidazolyl)cobamide are substrates of the acetyl-CoA synthase, methylcobalamin is 2000fold less reactive than methylcobinamide, CO dehydrogenase catalyses the CO-dependent reduction of methylcobinamide 10000fold faster than that of methylcobalamin [Seravalli 2001]
Metals and ions in Methanosarcina barkeri: Fe (corrinoid/iron-sulfur protein required) [Grahame 1993, Grahame 1991]; CO (cobalt is the active site for the methyltransfer reaction) [Seravalli 2001]
Subunits in Methanosarcina barkeri: polymer (alpha,beta,gamma,delta,epsilon, 6 * 19700 + 6 * 84500 + 6 * 63200 + 6 * 53000 + 6 * 51400, SDS-PAGE) [Grahame 1991]
Molecular weight in Methanosarcina barkeri: 19700 Da (alpha,beta,gamma,delta,epsilon, 6 * 19700 + 6 * 84500 + 6 * 63200 + 6 * 53000 + 6 * 51400, SDS-PAGE) [Grahame 1991]; 51400 Da (alpha,beta,gamma,delta,epsilon, 6 * 19700 + 6 * 84500 + 6 * 63200 + 6 * 53000 + 6 * 51400, SDS-PAGE) [Grahame 1991]; 53000 Da (alpha,beta,gamma,delta,epsilon, 6 * 19700 + 6 * 84500 + 6 * 63200 + 6 * 53000 + 6 * 51400, SDS-PAGE) [Grahame 1991]; 63200 Da (alpha,beta,gamma,delta,epsilon, 6 * 19700 + 6 * 84500 + 6 * 63200 + 6 * 53000 + 6 * 51400, SDS-PAGE) [Grahame 1991]; 84500 Da (alpha,beta,gamma,delta,epsilon, 6 * 19700 + 6 * 84500 + 6 * 63200 + 6 * 53000 + 6 * 51400, SDS-PAGE) [Grahame 1991]; 1600000 Da (gel filtration) [Grahame 1991]

Protein in Methanosarcina acetivorans: two CODH/ACS isozymes Cdh1 and Cdh2 [Matschiavelli 2012]
Function in Methanosarcina acetivorans: metabolism (expression of the Cdh1- and Cdh2-encoding genes is regulated differentially in response to growth phase and to changing substrate conditions. CdhA3 clearly affects expression of cdh1, suggesting that it functions in signal perception and transduction rather than in catabolism) [Matschiavelli 2012]; physiological function (the five-subunit archaeal CO dehydrogenase/acetyl CoA synthase multienzyme complex, catalyzing both CO oxidation/CO2 reduction and cleavage/synthesis of acetyl-CoA, is an important enzyme for this process as well as for methanogenic growth on carbon monoxide. Isozyme Cdh1 contributes significantly to overall CODH activity in Methanosarcina acetivorans) [Matschiavelli 2012]
Source tissue in Methanosarcina acetivorans: cell culture (cultures are grown on methanol, acetate, or CO) [Matschiavelli 2012]
Variants in Methanosarcina acetivorans: construction of several cdh gene knockouts, genotypic and phenotypic analysis of cdh mutants. CODH activity during aceticlastic and carboxidotrophic growth is reduced in the cdh1 mutant (strain MCD1) compared to the wild-type [Matschiavelli 2012]
pH optimum in Methanosarcina acetivorans: 7.2 (assay at) [Matschiavelli 2012]
Cloning in Methanosarcina acetivorans: two putative operons encoding CODH/ACS, designated cdh1 (ma1016-ma1011) and cdh2 (ma3860-ma3865), both encoding bona fide CODH/ACS isoforms, as well as cdhA3 (ma4399), isogenes organisation, expression of the Cdh2-encoding genes is generally higher than that of genes encoding Cdh1, expression of cdh1, cdh2, and cdhA1 in Escherichia coli [Matschiavelli 2012]
Names used in Methanosarcina acetivorans: carbon monoxide dehydrogenase/acetyl coenzyme A synthase [Matschiavelli 2012]; CDH1 [Matschiavelli 2012]; Cdh2 [Matschiavelli 2012]; CO dehydrogenase/acetyl CoA synthase [Matschiavelli 2012]; CO dehydrogenase/acetyl coenzyme A synthase [Matschiavelli 2012]; CODH/ACS [Matschiavelli 2012]

Protein in Clostridioides difficile: studied in [Zhu 2013]
Substrates and products in Clostridioides difficile: CH3-(corrinoid/iron-sulfur protein) + CO + HS-CoA -> CH3-CO-S-CoA + corrinoid/iron-sulfur protein [Zhu 2013]
Cofactors in Clostridioides difficile: [4Fe-4S]-center (protein contains in average 3.7 Fe atoms and 1.6 Ni atoms per monomer molecule, which is consistent with the presence of a [NipNid] [Fe4S4] center. Preparation shows a broad absorption at the 420 nm region) [Zhu 2013]
Metals and ions in Clostridioides difficile: Iron (protein contains in average 3.7 Fe atoms and 1.6 Ni atoms per monomer molecule, which is consistent with the presence of a [NipNid]-[Fe4S4]-center) [Zhu 2013]; Nickel (protein contains in average 3.7 Fe atoms and 1.6 Ni atoms per monomer molecule, which is consistent with the presence of a [NipNid]-[Fe4S4]-center) [Zhu 2013]
Inhibitors (-) in Clostridioides difficile: 1,10-phenanthroline (1 mM, complete inhibition. 1,10-Phenanthroline additionally has inhibitory effects on growth of Peptoclostridium difficile) [Zhu 2013]; 2,2-dipyridyl (1 mM, complete inhibition. 2,2-Dipyridyl additionally has inhibitory effects on growth of Peptoclostridium difficile) [Zhu 2013]
kcat/KM in Clostridioides difficile: 0.66 mM-1 s-1 for HS-CoA (at 1 atm CO, pH not specified in the publication, temperature not specified in the publication) [Zhu 2013]
Cloning in Clostridioides difficile: expression in Escherichia coli [Zhu 2013]

Protein in Candidatus Jettenia caeni: KSU1_D0227 (I3IP91), KSU1_D0226 (I3IP90) (I3IP90 i.e. alpha-subunit, I3IP91 i.e. beta-subunit) [Ali 2015]
Metals and ions in Candidatus Jettenia caeni: copper (or iron, required. Copper is one of the most abundant metal species within the cells) [Ali 2015]; Iron (or copper, required) [Ali 2015]
Function in Candidatus Jettenia caeni: physiological function (enzyme is involved in CO2 fixation via the reductive acetyl-CoA pathway) [Ali 2015]
Expression in Candidatus Jettenia caeni: high expression of genes KSU1_D0227 and KSU1_D0226 [Ali 2015]
Names used in Candidatus Jettenia caeni: CO dehydrogenase/acetyl-CoA synthase [Ali 2015]; KSU1_D0226 [Ali 2015]; KSU1_D0227 [Ali 2015]

Protein in archaeon: studied in [Adam 2018]
Function in archaeon: evolution phylogenomic study of monoxide dehydrogenase/acetyl-CoA synthase (CODH/ACS) in over 6400 archaeal and bacterial genomes. The CODH/ACS complex displays astounding conservation and vertical inheritance over geological times. Rare intradomain and interdomain transfer events might tie into important functional transitions, including the acquisition of CODH/ACS in some archaeal methanogens not known to fix carbon, the tinkering of the complex in a clade of model bacterial acetogens, or emergence of archaeal-bacterial hybrid complexes. Presence of a CODH/ACS complex with at least four subunits in the last universal common ancestor. Different scenarios on the possible role of ancestral CODH/ACS are discussed [Adam 2018]; metabolism carbon monoxide dehydrogenase/acetyl-CoA synthase (CODH/ACS) is a five-subunit enzyme complex responsible for the carbonyl branch of the Wood-Ljungdahl (WL) pathway, considered one of the most ancient metabolisms for anaerobic carbon fixation [Adam 2018]
Names used in archaeon: CODH/ACS [Adam 2018]; monoxide dehydrogenase/acetyl-CoA synthase [Adam 2018]

Protein in bacterium: studied in [Adam 2018]
Function in bacterium: evolution phylogenomic study of monoxide dehydrogenase/acetyl-CoA synthase (CODH/ACS) in over 6400 archaeal and bacterial genomes. The CODH/ACS complex displays astounding conservation and vertical inheritance over geological times. Rare intradomain and interdomain transferevents might tie into important functional transitions, including the acquisition of CODH/ACS in some archaeal methanogens not known to fix carbon, the tinkering of the complex in a clade of model bacterial acetogens, or emergence of archaeal-bacterial hybrid complexes. Presence of a CODH/ACS complex with at least four subunits in the last universal common ancestor. Different scenarios on the possible role of ancestral CODH/ACS are discussed [Adam 2018]; metabolism carbon monoxide dehydrogenase/acetyl-CoA synthase (CODH/ACS) is a five-subunit enzyme complex responsible for the carbonyl branch of the Wood-Ljungdahl (WL) pathway, considered one of the most ancient metabolisms for anaerobic carbon fixation [Adam 2018]
Names used in bacterium: CODH/ACS [Adam 2018]; monoxide dehydrogenase/acetyl-CoA synthase [Adam 2018]

Protein in Methanosarcina thermophila TM1: cdhC1 (P72021) (TM1) [Murakami 2000]
Substrates and products in Methanosarcina thermophila TM1: CH3-CO-S-CoA + H+ + tetrahydromethanopterin -> CH3-tetrahydromethanopterin + CO + HS-CoA [Murakami 2000]; CO + H2O <=> CO2 + H+ + electron (the multienzyme complex catalyses the reversible oxidation of CO to CO2) [Murakami 2000]; the multienzyme complex catalyses the exchange between free CO and carbonyl group of acetyl-CoA, and the exchange between CoA and the CoA moiety of acetyl-CoA [Murakami 2000]

Protein in synthetic construct: studied in [Amara 2005, Ito 2009]
Reaction and mechanism in synthetic construct: acetyl-CoA + a [Co(I) corrinoid Fe-S protein] = CO + CoA + a [methyl-Co(III) corrinoid Fe-S protein] (investigation of putative intermediate states from the catalytic cycle by hybrid density functional theory. A mononuclear mechanism in which CO and CH3 bind the proximal nickel is favored over the binuclear mechanism in which CO and CH3 bind the proximal and distal nickel ions resp. The formation of a disulfide bond in the active site could provide the two electrons necessary for the reaction if methylation occurs simultaneously. The crystallographic closed form of the active site needs to open to accomodate ligands in the equatorial state) [Amara 2005]
Metals and ions in synthetic construct: Nickel (synthesis of a dinuclear nickel complex with methyl and thiolate ligands, Ni(N,N'-diethyl-3,7-diazanonane-1,9-dithiolate)Ni(Me)(2,6-dimesitylphenyl) as a dinuclear Nid-Nip-site model of acetyl-CoA synthase. The reaction of Ni(N,N'-diethyl-3,7-diazanonane-1,9-dithiolate)Ni(Me)(2,6-dimesitylphenyl) withexcess CO affords the acetylthioester CH3C(O)-2,6-dimesitylphenyl with concomitant formation of Ni(N,N'-diethyl-3,7-diazanonane-1,9-dithiolate)Ni(CO)2 and Ni(CO)4 plus Ni(N,N'-diethyl-3,7-diazanonane-1,9-dithiolate). When complex Ni(N,N'-diethyl-3,7-diazanonane-1,9-dithiolate)Ni(Me)(2,6-dimesitylphenyl) is treated with 1 equiv of CO in the presence of excess 1,5-cyclooctadiene, the formation of Ni(N,N'-diethyl-3,7-diazanonane-1,9-dithiolate)Ni(CO)2 and Ni(CO)4 is considerably suppressed, and instead the dinuclear Ni(II)-Ni(0) complex is generated in situ. The results suggest that ACS catalysis could include the Nid(II)-Nip(0) state as the active species, that the Nid(II)-Nip(0) species could first react with methylcobalamin to afford Nid(II)-Nip(II)ΒMe, and that CO insertion into the Nip-Me bond and the successive reductive elimination of acetyl-CoA occurs immediately when CoA is coordinated to the Nip site to form the active Nid(II)-Nip(0) species) [Ito 2009]

Protein in Carboxydothermus hydrogenoformans DSM 6008: gene acsB [Gencic 2010]
Natural substrates and products in Carboxydothermus hydrogenoformans DSM 6008: acetyl-CoA + corrinoid protein <=> CoA + CO + methylcorrinoid protein [Gencic 2010]
Substrates and products in Carboxydothermus hydrogenoformans DSM 6008: an Fe/S-containing active site metal center, the A cluster, catalyzes acetyl CC bond formation/breakdown. Carbonyl group exchange of acetyl-CoA with CO is a hallmark of CODH/ACS, coupling analysis of the recombinant A cluster protein of acetyl-CoA synthase of Carboxydothermus hydrogenoformans, ACSCh, and truncated ACSCh lacking its 317-amino acid N-terminal domain, overview [Gencic 2010]

Protein in Methanosarcina thermophila TM-1: studied in [Gencic 2010]
Natural substrates and products in Methanosarcina thermophila TM-1: acetyl-CoA + corrinoid protein <=> CoA + CO + methylcorrinoid protein [Gencic 2010]
Substrates and products in Methanosarcina thermophila TM-1: an nickel-containing active site metal center, the A cluster, catalyzes acetyl C-C bond formation/breakdown. Carbonyl group exchange of acetyl-CoA with CO is weakly active in ACDS, and exchange with CO2 is up to 350 times faster, indicating tight coupling of CO release at the A cluster to CO oxidation to CO2 at the C cluster in CO dehydrogenase, coupling analysis of the recombinant A cluster protein of ACDS. Direct role of the ACS N-terminal domain in promoting acetyl C-C bond fragmentation. Protein conformational changes, related to open/closed states have direct effects on the coordination geometry and stability of the A cluster Ni2+-acetyl intermediate, controlling Ni2-acetyl fragmentation and Ni2(CO)(CH3) condensation. Involvement of subunit-subunit interactions in ACDS, versus interdomain contacts in ACS, ensures that CO is not released from the ACDS beta-subunit in the absence of appropriate interactions with the alpha2epsilon2 CO dehydrogenase component, ACDS complex partial reactions in the overall synthesis and cleavage of acetyl-CoA, overview [Gencic 2010]

Protein in Clostridioides difficile 630: studied in [Zhu 2013]
Substrates and products in Clostridioides difficile 630: CH3-(corrinoid/iron-sulfur protein) + CO + HS-CoA -> CH3-CO-S-CoA + corrinoid/iron-sulfur protein [Zhu 2013]

References:
[Grahame 1993] Grahame, D.A. Substrate and cofactor reactivity of a carbon monoxide dehydrogenase-corrinoid enzyme complex: stepwise reduction of iron-sulfur and corrinoid centers, the corrinoid Co2+/1+ redox midpoint potential, and overall synthesis of acetyl-CoA (1993), Biochemistry, 32, 10786-10793.
[Grahame 1991] Grahame, D.A. Catalysis of acetyl-CoA cleavage and tetrahydrosarcinapterin methylation by a carbon monoxide dehydrogenase-corrinoid enzyme complex (1991), J. Biol. Chem., 266, 22227-22233.
[Jablonski 1993] Jablonski, P.E.; Lu, W.P.; Ragsdale, S.W.; Ferry, J.G. Characterization of the metal centers of the corrinoid/iron-sulfur component of the carbon monoxide dehydrogenase enzyme complex from Methanosarcina thermophila by EPR spectroscopy and spectroelectrochemistry (1993), J. Biol. Chem., 268, 325-329.
[Murakami 2000] Murakami, E.; Ragsdale, S.W. Evidence for intersubunit communication during acetyl-CoA cleavage by the multienzyme CO dehydrogenase/acetyl-CoA synthase complex from Methanosarcina thermophila. Evidence that the beta subunit catalyzes C-C and C-S bond cleavage (2000), J. Biol. Chem., 275, 4699-4707.
[Seravalli 2001] Seravalli, J.; Brown, K.L.; Ragsdale, S.W. Acetyl Coenzyme A synthesis from unnatural methylated corrinoids: Requirement for "Base-Off" coordination at cobalt (2001), J. Am. Chem. Soc., 123, 1786-1787.
[Svetlitchnyi 2004] Svetlitchnyi, V.; Dobbek, H.; Meyer-Klaucke, W.; Meins, T.; Thiele, B.; Roemer, P.; Huber, R.; Meyer, O. A functional Ni-Ni-[4Fe-4S] cluster in the monomeric acetyl-CoA synthase from Carboxydothermus hydrogenoformans (2004), Proc. Natl. Acad. Sci. USA, 101, 446-451.
[Amara 2005] Amara, P.; Volbeda, A.; Fontecilla-Camps, J.C.; Field, M.J. A quantum chemical study of the reaction mechanism of acetyl-coenzyme a synthase (2005), J. Am. Chem. Soc., 127, 2776-2784.
[Ito 2009] Ito, M.; Kotera, M.; Matsumoto, T.; Tatsumi, K. Dinuclear nickel complexes modeling the structure and function of the acetyl CoA synthase active site (2009), Proc. Natl. Acad. Sci. USA, 106, 11862-11866.
[Matschiavelli 2012] Matschiavelli, N.; Oelgeschlaeger, E.; Cocchiararo, B.; Finke, J.; Rother, M. Function and regulation of isoforms of carbon monoxide dehydrogenase/acetyl coenzyme A synthase in Methanosarcina acetivorans (2012), J. Bacteriol., 194, 5377-5387.
[Gencic 2010] Gencic, S.; Duin, E.C.; Grahame, D.A. Tight coupling of partial reactions in the cc from Methanosarcina thermophila: acetyl C-C bond fragmentation at the a cluster promoted by protein conformational changes (2010), J. Biol. Chem., 285, 15450-15463.
[Grahame 2011] Grahame, D.A. Methods for analysis of acetyl-CoA synthase applications to bacterial and archaeal systems (2011), Methods Enzymol., 494, 189-217.
[Zhu 2013] Zhu, X.; Li, T.; Gu, X.; Zhang, S.; Liu, Y.; Wang, Y.; Tan, X. Structural and functional investigation into acetyl-coenzyme A synthase and methyltransferase from human pathogen Clostridium difficile (2013), Metallomics, 5, 551-558.
[Ali 2015] Ali, M.; Oshiki, M.; Awata, T.; Isobe, K.; Kimura, Z.; Yoshikawa, H.; Hira, D.; Kindaichi, T.; Satoh, H.; Fujii, T.; Okabe, S. Physiological characterization of anaerobic ammonium oxidizing bacterium 'Candidatus Jettenia caeni' (2015), Environ. Microbiol., 17, 2172-2189.
[Chmielowska 2013] Chmielowska, A.; Lodowski, P.; Jaworska, M. Redox potentials and protonation of the A-cluster from acetyl-CoA synthase. A density functional theory study (2013), J. Phys. Chem. A, 117, 12484-12496.
[Adam 2018] Adam, P.S.; Borrel, G.; Gribaldo, S. Evolutionary history of carbon monoxide dehydrogenase/acetyl-CoA synthase, one of the oldest enzymatic complexes (2018), Proc. Natl. Acad. Sci. USA, 115, E1166-E1173 .